# BioQ regulon

Organism: Clavibacter michiganensis subsp. michiganensis NCPPB 382
Source: RegPrecise 3
Regulator type: Transcription factor
Regulation mode: repressor
Size: 4 genes in 2 operons
Method: comparative genomics reconstruction; positions are relative to the first gene's start codon

Regulated operons:
- bioY-bioM-bioN. Sites: AGTGAACGCCGTTCAGG at -65 (score 5.8); GGTGAACATCGTTCAGG at -50 (score 5.5). Genes: bioY (CMM_1625): Substrate-specific component BioY of biotin ECF transporter; bioM (CMM_1626): ATPase component BioM of energizing module of biotin ECF transporter; bioN (CMM_1627): Transmembrane component BioN of energizing module of biotin ECF transporter.
- bioQ. Sites: CCTGAACGATGTTCACC at -47 (score 5.5); CCTGAACGGCGTTCACT at -32 (score 5.8). Genes: bioQ (CMM_1624): Biotin repressor, TetR family.

Biological process: Biotin biosynthesis
Effector: Biotin
Regulator family: TetR
Regulator locus tag: CMM_1624
Regulog: BioQ - Micrococcineae
